Glycosaminoglycan degradation

ModelSEED model template for microbial. Each reaction is followed by the functional roles that bring it into a model.

H2O + (Gal)3(GlcNAc)2(S)2 <=> Galactose + (Gal)2(GlcNAc)2(S)2 (rxn31532; gapfilling)
H2O + (Gal)2(GlcNAc)2(S)2 <=> N-Acetyl-D-chondrosamine + (Gal)2(GlcNAc)1(S)1 (rxn31534; gapfilling)
H2O + (Gal)2(GlcNAc)2(S)1 <=> N-Acetyl-D-chondrosamine + (Gal)2(GlcNAc)1(S)1 (rxn31533; gapfilling)
Acetyl-CoA + (GlcA)2(GlcN)1(GlcNAc)1(S)2 <=> CoA + (GlcA)2(GlcNAc)2(S)2 (rxn31535; gapfilling)
H2O + (GlcA)2(GlcNAc)2(S)2 <=> N-Acetyl-D-glucosamine + (GlcA)2(GlcNAc)1(S)2 (rxn31536; gapfilling)